Automatic matches of the figure's words to Homo sapiens gene names (unchecked): TLR4, IRAK1, IRAK4, TRAF6, MT-CO2

Caption: The anti-inflammatory mediated effects of phytochemicals along the TLR4 signaling pathway. Created with Biorender.
Paper: The Anti-Inflammatory Properties of Phytochemicals and Their Effects on Epigenetic Mechanisms Involved in TLR4/NF-κB-Mediated Inflammation. Haidy A. Saleh, et al. Front Immunol. 2021;12:606069. PMC8044831, F1
Pathway figure: Anti-inflammatory mediated effects of phytochemicals along the TLR4 signaling pathway
